RHEA:48976: 5-methylphenazine-1-carboxylate 1-monooxygenase

Enzyme classification: EC 1.14.13.218, 5-methylphenazine-1-carboxylate 1-monooxygenase
Equation: 5-methyl-phenazine-1-carboxylate + NADH + O2 + 2 H(+) = pyocyanin + CO2 + NAD(+) + H2O
Participants:
- 5-methyl-phenazine-1-carboxylate [5-methylphenazine-1-carboxylate]: CHEBI:62221; formula C14H10N2O2, charge 0; SMILES C[n+]1c2ccccc2nc2c(C(=O)[O-])cccc21
- NADH [NADH(2−)]: CHEBI:57945; formula C21H27N7O14P2, charge -2; SMILES NC(=O)C1=CN([C@@H]2O[C@H](COP(=O)([O-])OP(=O)([O-])OC[C@H]3O[C@@H](n4cnc5c(N)ncnc54)[C@H](O)[C@@H]3O)[C@@H](O)[C@H]2O)C=CC1
- O2 [dioxygen]: CHEBI:15379; formula O2, charge 0; SMILES O=O
- 2 x H(+) [hydron]: CHEBI:15378; formula H, charge 1; SMILES [H+]
- pyocyanin [pyocyanine(1+)]: CHEBI:62220; formula C13H11N2O, charge 1; SMILES C[n+]1c2ccccc2nc2c(O)cccc21
- CO2 [carbon dioxide]: CHEBI:16526; formula CO2, charge 0; SMILES O=C=O
- NAD(+) [NAD(1−)]: CHEBI:57540; formula C21H26N7O14P2, charge -1; SMILES NC(=O)c1ccc[n+]([C@@H]2O[C@H](COP(=O)([O-])OP(=O)([O-])OC[C@H]3O[C@@H](n4cnc5c(N)ncnc54)[C@H](O)[C@@H]3O)[C@@H](O)[C@H]2O)c1
- H2O [water]: CHEBI:15377; formula H2O, charge 0; SMILES O
Reaction SMILES (left to right): C[N+]1=C2C=CC=CC2=NC2=C1/C=C\C=C/2C(=O)[O-].NC(=O)C1=CN([C@@H]2O[C@H](COP(=O)([O-])OP(=O)([O-])OC[C@H]3O[C@@H](N4C=NC5=C4N=CN=C5N)[C@H](O)[C@@H]3O)[C@@H](O)[C@H]2O)C=CC1.O=O.[H+].[H+]>>C/[N+]1=C2\C=CC=C\C2=N/C2=C1/C=C/C=C2/O.O=C=O.NC(=O)C1=CC=C[N+]([C@@H]2O[C@H](COP(=O)([O-])OP(=O)([O-])OC[C@H]3O[C@@H](N4C=NC5=C4N=CN=C5N)[C@H](O)[C@@H]3O)[C@@H](O)[C@H]2O)=C1.[H]O[H]
Status: approved, chemically balanced.
Gene Ontology function: GO:0102169 5-methylphenazine-1-carboxylate 1-monooxygenase (NADH) activity
Cross-references: MetaCyc RXN-11898; KEGG R11346

Enzymes curated in Swiss-Prot (1 proteins, 1 organisms):
- Pseudomonas aeruginosa (strain ATCC 15692 / DSM 22644 / CIP 104116 / JCM 14847 / LMG 12228 / 1C / PRS 101 / PAO1): phzS, 5-methylphenazine-1-carboxylate 1-monooxygenase (Q9HWG9; experimental; PMID:17253782)

Literature: PMID:17253782, PMID:11591691, PMID:18416536
